Organism: Ovis aries
Source: PhosphoSitePlus kinase-substrate dataset
Notation: residue and position, then seven residues on each side, with modifiable residues in lower case

Substrates (1):
- AANAT (aralkylamine N-acetyltransferase): S205 HAALRRNsDR_____ (in vitro, human kinase); T31 PGRQRRHtLPANEFR (in vitro, human kinase)

Kinase: PRKACA (protein kinase cAMP-activated catalytic subunit alpha)
